Relations of Homo sapiens COL17A1 in PhosphoSitePlus, through Pathway Commons

COL17A1 has its phosphorylation controlled by CSNK2A1 [PMID 17545155].